Organisms with evidence: Saccharomyces cerevisiae, Homo sapiens, Saccharomyces cerevisiae S288C
Source: MetaCyc

Steps:
1. Glc3Man9GlcNAc2-[protein] + H2O => Glc2Man9GlcNAc2-[protein] + β-D-glucopyranose (EC 3.2.1.106)
   enzyme: Glc3Man9GlcNAc2 α-1,2-glucosidase [Saccharomyces cerevisiae], encoded by CWH41 (YGL027C); inhibited by 1-deoxynojirimycin
   enzyme: mannosyl-oligosaccharide α-1,2-glucosidase [Homo sapiens], encoded by MOGS (Q13724); located in extracellular space, endoplasmic reticulum membrane, endoplasmic reticulum
2. Glc2Man9GlcNAc2-[protein] + H2O => GlcMan9GlcNAc2-[protein] + α-D-glucopyranose (EC 3.2.1.207)
   enzyme: Glc2Man9GlcNAc2 α-1,3-glucosidase [Homo sapiens], encoded by PRKCSH (P14314) + GANAB (Q14697); activated by 6-bromo-4-cyclohexene-1,2,3-triol, 1-deoxynojirimycin; inhibited by castanospermine; located in endoplasmic reticulum
   enzyme: Glc2Man9GlcNAc2 α-1,3-glucosidase [Saccharomyces cerevisiae], encoded by GTB1 (YDR221W) + ROT2 (YBR229C); inhibited by 1-deoxynojirimycin (competitive); located in endoplasmic reticulum, endoplasmic reticulum lumen
3. GlcMan9GlcNAc2-[protein] + H2O => Man9GlcNAc2-[protein]  (isomer 9A1,2,3B1,2,3) + α-D-glucopyranose (EC 3.2.1.207)
   enzyme: Glc1Man9GlcNAc2 α-1,3-glucosidase [Homo sapiens], encoded by PRKCSH (P14314) + GANAB (Q14697); activated by 6-bromo-4-cyclohexene-1,2,3-triol, castanospermine, 1-deoxynojirimycin; located in endoplasmic reticulum
   enzyme: Glc1Man9GlcNAc2 α-1,3-glucosidase [Saccharomyces cerevisiae], encoded by GTB1 (YDR221W) + ROT2 (YBR229C); inhibited by 1-deoxynojirimycin (competitive); located in endoplasmic reticulum, endoplasmic reticulum lumen
4. Man9GlcNAc2-[protein]  (isomer 9A1,2,3B1,2,3) + H2O => Man8GlcNAc2-[protein] (isomer 8A1,2,3B1,3) + β-D-mannopyranose (EC 3.2.1.209)
   enzyme: endoplasmic reticulum mannosyl-oligosaccharide 1,2-α-mannosidase [Homo sapiens], encoded by MAN1B1 (UNQ747/PRO1477); cofactors: Ca2+; inhibited by 1-deoxymannojirimycin, kifunensine; located in extracellular space, endoplasmic reticulum, Golgi apparatus, endoplasmic reticulum membrane, Golgi membrane
   enzyme: MNS1 [Saccharomyces cerevisiae], encoded by MNS1 (YJR131W); cofactors: Ca2+; inhibited by kifunensine, 1-deoxymannojirimycin; located in endoplasmic reticulum membrane, endoplasmic reticulum, Golgi membrane
5. Man8GlcNAc2-[protein] (isomer 8A1,2,3B1,3) + H2O => Man7GlcNAc2-protein (isomer 7A1,2,3B1) + β-D-mannopyranose
   enzyme: Man8GlcNAc2 isomer 8A1,2,3B1,3 1,2-α-mannosidase [Homo sapiens], encoded by MAN1A2 (O60476); located in extracellular space, endoplasmic reticulum, Golgi membrane, Golgi apparatus
   enzyme: Man8GlcNAc2 isomer 8A1,2,3B1,3 1,2-α-mannosidase [Homo sapiens], encoded by MAN1C1 (Q9NR34); cofactors: Ca2+; inhibited by kifunensine, 1-deoxymannojirimycin; located in extracellular space, endoplasmic reticulum, Golgi membrane, Golgi apparatus
6. Man7GlcNAc2-protein (isomer 7A1,2,3B1) + H2O => Man6GlcNAc2-[protein] (isomer 6A1,2,3) + β-D-mannopyranose
   enzyme: Man7GlcNAc2 isomer 7A1,2,3B1 1,2-α-mannosidase [Homo sapiens], encoded by MAN1C1 (Q9NR34); cofactors: Ca2+; inhibited by 1-deoxymannojirimycin, kifunensine; located in extracellular space, endoplasmic reticulum, Golgi membrane, Golgi apparatus
   enzyme: Man7GlcNAc2 isomer 7A1,2,3B1 1,2-α-mannosidase [Homo sapiens], encoded by MAN1A2 (O60476); located in extracellular space, endoplasmic reticulum, Golgi membrane, Golgi apparatus
7. Man8GlcNAc2-[protein] (isomer 8A1,2,3B1,3) + H2O => Man7GlcNAc2-[protein] (isomer 7A1,2,3B3) + β-D-mannopyranose (EC 3.2.1.210)
   enzyme: Man8GlcNAc2 isomer 8A1,2,3B1,3 1,2-α-mannosidase [Homo sapiens], encoded by MAN1A2 (O60476); located in extracellular space, endoplasmic reticulum, Golgi membrane, Golgi apparatus
   enzyme: Man8GlcNAc2 isomer 8A1,2,3B1,3 1,2-α-mannosidase [Homo sapiens], encoded by MAN1A1 (P33908); cofactors: Ca2+; inhibited by 1-deoxymannojirimycin, kifunensine; located in extracellular space, cytosol, cytoplasm, Golgi membrane, endoplasmic reticulum, Golgi apparatus
   enzyme: (mannosyl)8(N-acetylglucosaminyl)2 α-1,2-mannosidase [Saccharomyces cerevisiae], encoded by MNL1 (YHR204W); located in endoplasmic reticulum, endoplasmic reticulum lumen, Golgi membrane
   follows step 4
8. Man7GlcNAc2-[protein] (isomer 7A1,2,3B3) + H2O => Man6GlcNAc2-[protein] (isomer 6A1,2,3) + β-D-mannopyranose (EC 3.2.1.113)
   enzyme: Man7GlcNAc2 isomer 7A1,2,3B3 1,2-α-mannosidase [Homo sapiens], encoded by MAN1A2 (O60476); located in extracellular space, endoplasmic reticulum, Golgi membrane, Golgi apparatus
   enzyme: Man7GlcNAc2 isomer 7A1,2,3B3 1,2-α-mannosidase [Homo sapiens], encoded by MAN1A1 (P33908); cofactors: Ca2+; inhibited by kifunensine, 1-deoxymannojirimycin; located in extracellular space, cytosol, cytoplasm, Golgi membrane, endoplasmic reticulum, Golgi apparatus
9. Man6GlcNAc2-[protein] (isomer 6A1,2,3) + H2O => Man5GlcNAc2-[protein] (isomer 5A1,2) + β-D-mannopyranose
   enzyme: Man6GlcNAc2 isomer 6A1,2,3 1,2-α-mannosidase [Homo sapiens], encoded by MAN1A2 (O60476); located in extracellular space, endoplasmic reticulum, Golgi membrane, Golgi apparatus
   enzyme: Man6GlcNAc2 isomer 6A1,2,3 1,2-α-mannosidase [Homo sapiens], encoded by MAN1C1 (Q9NR34); cofactors: Ca2+; inhibited by 1-deoxymannojirimycin, kifunensine; located in extracellular space, endoplasmic reticulum, Golgi membrane, Golgi apparatus
   follows step 6
10. Man9GlcNAc2-[protein]  (isomer 9A1,2,3B1,2,3) + H2O => Man8GlcNAc2-[protein] (isomer 8A1,2,3B1,2) + β-D-mannopyranose
   enzyme: Man9GlcNAc2 1,2-α-mannosidase [Homo sapiens], encoded by MAN1C1 (Q9NR34); cofactors: Ca2+; inhibited by kifunensine, 1-deoxymannojirimycin; located in extracellular space, endoplasmic reticulum, Golgi membrane, Golgi apparatus
   follows step 3
11. GlcMan9GlcNAc2-[protein] + H2O => Man8GlcNAc2-[protein] (isomer 8A1,2,3B1,2) + D-glucosyl-α(1→3)- α-D-mannose (EC 3.2.1.130)
   enzyme: glycoprotein endo-α-1,2-mannosidase [Homo sapiens], encoded by MANEA (Q5SRI9); located in Golgi apparatus, Golgi membrane
   follows step 2
12. Man8GlcNAc2-[protein] (isomer 8A1,2,3B1,2) + H2O => Man7GlcNAc2-[protein] (isomer 7A1,2B1,2) + β-D-mannopyranose (EC 3.2.1.113)
   enzyme: Man8GlcNAc2 isomer 8A1,2,3B1,2 1,2-α-mannosidase [Homo sapiens], encoded by MAN1C1 (Q9NR34); cofactors: Ca2+; inhibited by 1-deoxymannojirimycin, kifunensine; located in extracellular space, endoplasmic reticulum, Golgi membrane, Golgi apparatus
   follows step 10
13. Man7GlcNAc2-[protein] (isomer 7A1,2B1,2) + H2O => Man6GlcNAc2-[protein] (isomer 6A1,2B2) + β-D-mannopyranose (EC 3.2.1.113)
   enzyme: Man7GlcNAc2 isomer 7A1,2B1,2 1,2-α-mannosidase [Homo sapiens], encoded by MAN1C1 (Q9NR34); cofactors: Ca2+; inhibited by 1-deoxymannojirimycin, kifunensine; located in extracellular space, endoplasmic reticulum, Golgi membrane, Golgi apparatus
14. Man9GlcNAc2-[protein]  (isomer 9A1,2,3B1,2,3) + H2O => Man8GlcNAc2-[protein] (isomer 8A1,2,3B2,3) + β-D-mannopyranose (EC 3.2.1.113)
   no enzyme is linked to this step in the database
   follows step 3
15. Man8GlcNAc2-[protein] (isomer 8A1,2,3B2,3) + H2O => Man7GlcNAc2-[protein] (isomer 7A1,2,3B2) + β-D-mannopyranose (EC 3.2.1.113)
   enzyme: Man8GlcNAc2 isomer 8A1,2,3B2,3 1,2-α-mannosidase [Homo sapiens], encoded by MAN1A2 (O60476); located in extracellular space, endoplasmic reticulum, Golgi membrane, Golgi apparatus
16. Man8GlcNAc2-[protein] (isomer 8A1,2,3B1,2) + H2O => Man7GlcNAc2-[protein] (isomer 7A1,2,3B2) + β-D-mannopyranose
   enzyme: Man8GlcNAc2 isomer 8A1,2,3B1,2 1,2-α-mannosidase [Homo sapiens], encoded by MAN1C1 (Q9NR34); cofactors: Ca2+; inhibited by 1-deoxymannojirimycin, kifunensine; located in extracellular space, endoplasmic reticulum, Golgi membrane, Golgi apparatus
   enzyme: Man8GlcNAc2 isomer 8A1,2,3B1,2 1,2-α-mannosidase [Homo sapiens], encoded by MAN1A2 (O60476); located in extracellular space, endoplasmic reticulum, Golgi membrane, Golgi apparatus
   follows step 10, 11
17. Man7GlcNAc2-[protein] (isomer 7A1,2,3B2) + H2O => Man6GlcNAc2-[protein] (isomer 6A1,2B2) + β-D-mannopyranose
   enzyme: Man7GlcNAc2 isomer 7A1,2,3B2 1,2-α-mannosidase [Homo sapiens], encoded by MAN1A2 (O60476); located in extracellular space, endoplasmic reticulum, Golgi membrane, Golgi apparatus
   enzyme: Man7GlcNAc2 isomer 7A1,2,3B2 1,2-α-mannosidase [Homo sapiens], encoded by MAN1C1 (Q9NR34); cofactors: Ca2+; inhibited by kifunensine, 1-deoxymannojirimycin; located in extracellular space, endoplasmic reticulum, Golgi membrane, Golgi apparatus
   follows step 15
18. Man6GlcNAc2-[protein] (isomer 6A1,2B2) + H2O => Man5GlcNAc2-[protein] (isomer 5A1,2) + β-D-mannopyranose
   enzyme: Man6GlcNAc2 isomer 6A1,2B2 1,2-α-mannosidase [Homo sapiens], encoded by MAN1C1 (Q9NR34); cofactors: Ca2+; inhibited by 1-deoxymannojirimycin, kifunensine; located in extracellular space, endoplasmic reticulum, Golgi membrane, Golgi apparatus
   follows step 13
19. Man7GlcNAc2-protein (isomer 7A1,2,3B1) + H2O => Man6GlcNAc2-[protein] (isomer 6A1,2B1) + β-D-mannopyranose (EC 3.2.1.113)
   enzyme: Man7GlcNAc2 isomer 7A1,2,3B1 1,2-α-mannosidase [Homo sapiens], encoded by MAN1C1 (Q9NR34); cofactors: Ca2+; inhibited by 1-deoxymannojirimycin, kifunensine; located in extracellular space, endoplasmic reticulum, Golgi membrane, Golgi apparatus
   follows step 5
20. Man6GlcNAc2-[protein] (isomer 6A1,2B1) + H2O => Man5GlcNAc2-[protein] (isomer 5A1,2) + β-D-mannopyranose (EC 3.2.1.113)
   enzyme: Man6GlcNAc2 isomer 6A1,2B1 1,2-α-mannosidase [Homo sapiens], encoded by MAN1C1 (Q9NR34); cofactors: Ca2+; inhibited by 1-deoxymannojirimycin, kifunensine; located in extracellular space, endoplasmic reticulum, Golgi membrane, Golgi apparatus

Genes (13): CWH41, MOGS, PRKCSH, GANAB, GTB1, ROT2, MAN1B1, MNS1, MAN1A2, MAN1C1, MAN1A1, MNL1, MANEA

The pathway described above is: protein N-glycosylation processing phase (plants and animals)

Identifier: PWY-7919
Pathway class: Protein Glycosylation
Linked pathways: Glc3Man9GlcNAc2-[protein] -> protein N-glycosylation initial phase (eukaryotic)
Expected taxonomic range: Viridiplantae; Metazoa
